Reaction: NAD+ + 3beta-Hydroxy-5beta-androstan-17-one <-> NADH + H+ + 5beta-Androstane-3,17-dione (SABIO-RK)

Homo sapiens: 3beta(or 20alpha)-hydroxysteroid dehydrogenase (EC 1.1.1.210), AKR1D1 (P51857). Source: Conversion of human steroid 5β-reductase (AKR1D1) into 3β-hydroxysteroid dehydrogenase by single point mutation E120H: example of perfect enzyme engineering (PMID 22437839).
  - NAD+ + 3beta-Hydroxy-5beta-androstan-17-one => NADH + 5beta-Androstane-3,17-dione + H+
  values for mutant E120H, pH 7.0, 37.0 °C: Km(3beta-Hydroxy-5beta-androstan-17-one) 1.53e-05 M, kcat(3beta-Hydroxy-5beta-androstan-17-one) 0.043 s^-1, kcat/Km(3beta-Hydroxy-5beta-androstan-17-one) 2800 M^-1 s^-1
Homo sapiens: 3alpha-hydroxysteroid 3-dehydrogenase (EC 1.1.1.357), AKR1C2 (P52895). Source: Conversion of human steroid 5β-reductase (AKR1D1) into 3β-hydroxysteroid dehydrogenase by single point mutation E120H: example of perfect enzyme engineering (PMID 22437839).
  - 3beta-Hydroxy-5beta-androstan-17-one + NAD+ => NADH + H+ + 5beta-Androstane-3,17-dione; rate law Michaelis-Menten; pH 7, 37 °C; concentration(NAD+) 0.0023 M, kcat/Km(3beta-Hydroxy-5beta-androstan-17-one) 20 M^-1 s^-1, kcat 0.000183 ± 8e-06 s^-1, Km(3beta-Hydroxy-5beta-androstan-17-one) 9.4e-06 ± 1.2e-06 M, concentration(3beta-Hydroxy-5beta-androstan-17-one) 2e-07 to 6e-05 M